Reaction: Phosphatidylcholine(18:1(9Z)/14:0) + 2 NADH + 2 Ferricytochrome b5 + O2 = Phosphatidylcholine(18:2(9Z,12Z)/14:0) + 2 Ferrocytochrome b5 + 2 NAD(+) + 2 H2O
Not balanced or not checked.
Compounds:
- Phosphatidylcholine(18:1(9Z)/14:0) (MNXM1093762; biggM:pc1819Z140)
- NADH (MNXM10; chebi:57945), C21H27N7O14P2, charge -2, SMILES NC(=O)C1=CN([C@@H]2O[C@H](COP(=O)([O-])OP(=O)([O-])OC[C@H]3O[C@@H](N4C=NC5=C4N=CN=C5N)[C@H](O)[C@@H]3O)[C@@H](O)[C@H]2O)C=CC1
- Ferricytochrome b5 (MNXM726596; biggM:ficytb5)
- O2 (MNXM735438; chebi:15379), O2, charge 0, SMILES O=O
- Phosphatidylcholine(18:2(9Z,12Z)/14:0) (MNXM1093778; biggM:pc182n6140)
- Ferrocytochrome b5 (MNXM726614; biggM:focytb5)
- NAD(+) (MNXM8; chebi:57540), C21H26N7O14P2, charge -1, SMILES NC(=O)C1=CC=C[N+]([C@@H]2O[C@H](COP(=O)([O-])OP(=O)([O-])OC[C@H]3O[C@@H](N4C=NC5=C4N=CN=C5N)[C@H](O)[C@@H]3O)[C@@H](O)[C@H]2O)=C1
- H2O (WATER; mnx:WATER), H2O, charge 0, SMILES [H]O[H]

The same reaction in each source database:
- BiGG: 2 H2O H2O + 2 Nicotinamide adenine dinucleotide + 2 Ferrocytochrome b5 + Phosphatidylcholine(18:2(9Z,12Z)/14:0) = 2 Nicotinamide adenine dinucleotide - reduced + O2 O2 + 2 Ferricytochrome b5 + Phosphatidylcholine(18:1(9Z)/14:0)

Names: Omega-6 desaturase (18:2(9Z,12Z)/14:0) (PC sn-1)

Source identifiers: BiGG PCD12DS_LNA_MYRS_sn1_c
MetaNetX MNXR160321
